MNXR185159: reaction in the MetaNetX namespace

Reaction: NADP(+) (MNXM5) + 4R-4-2prime-dihydroxyisoflavans (MNXM744174) = NADPH (MNXM738702) + a (3R)-2'-hydroxyisoflavanone (MNXM742326)
Not balanced or not checked.
Compounds:
- NADP(+) (MNXM5; chebi:58349), C21H25N7O17P3, charge -3, SMILES NC(=O)C1=CC=C[N+]([C@@H]2O[C@H](COP(=O)([O-])OP(=O)([O-])OC[C@H]3O[C@@H](N4C=NC5=C4N=CN=C5N)[C@H](OP(=O)([O-])[O-])[C@@H]3O)[C@@H](O)[C@H]2O)=C1
- 4R-4-2prime-dihydroxyisoflavans (MNXM744174; seedM:cpd36148), C15H5O3*9, charge 0, SMILES [*]C1=C([*])C([*])=C(C2C([*])OC3=C([*])C([*])=C([*])C([*])=C3[C@@H]2O)C(O)=C1[*]
- NADPH (MNXM738702; chebi:57783), C21H26N7O17P3, charge -4, SMILES NC(=O)C1=CN([C@@H]2O[C@H](COP(=O)([O-])OP(=O)([O-])OC[C@H]3O[C@@H](N4C=NC5=C4N=CN=C5N)[C@H](OP(=O)([O-])[O-])[C@@H]3O)[C@@H](O)[C@H]2O)C=CC1
- a (3R)-2'-hydroxyisoflavanone (MNXM742326; chebi:140183), C15H2O3*10, charge 0, SMILES [*]C1=C([*])C(O)=C([C@@]2([*])C(=O)C3=C(OC2[*])C([*])=C([*])C([*])=C3[*])C([*])=C1[*]

The same reaction in each source database:
- ModelSEED rxn43448: NADP + 4R-4-2prime-dihydroxyisoflavans = NADPH + H+ + 2prime-hydroxyisoflavanones
